C6orf47 (Homo sapiens): relations recorded in Comparative Toxicogenomics Database

C6orf47 is affected by FR900359 [PMID 37730182].